Pathway: (R)-pantothenate biosynthesis
Organism: Bacteroides fragilis (strain ATCC 25285 / DSM 2151 / CCUG 4856 / JCM 11019 / LMG 10263 / NCTC 9343 / Onslow / VPI 2553 / EN-2)

Class: Cofactor biosynthesis

Sub-pathway: (R)-pantoate from 3-methyl-2-oxobutanoate
Step 1 of 2: 3-methyl-2-oxobutanoate hydroxymethyltransferase, gene panB (BF2220), UniProt Q5LD96, EC 2.1.2.11
  (6R)-5,10-methylene-5,6,7,8-tetrahydrofolate + 3-methyl-2-oxobutanoate + H2O = 2-dehydropantoate + (6S)-5,6,7,8-tetrahydrofolate [RHEA:11824]
  Cofactors: Mg(2+)
  Location: Cytoplasm
  Evidence for the pathway: by sequence model

Sub-pathway: beta-alanine from L-aspartate
Step 1 of 1: Aspartate 1-decarboxylase, gene panD (BF0925), UniProt Q5LGS0, EC 4.1.1.11
  L-aspartate + H(+) = beta-alanine + CO2 [RHEA:19497]
  Cofactors: pyruvate
  Location: Cytoplasm
  Evidence for the pathway: by sequence model

Sub-pathway: (R)-pantothenate from (R)-pantoate and beta-alanine
Step 1 of 1: Pantothenate synthetase, gene panC (BF0924), UniProt Q5LGS1, EC 6.3.2.1
  (R)-pantoate + beta-alanine + ATP = (R)-pantothenate + AMP + diphosphate + H(+) [RHEA:10912]
  Location: Cytoplasm
  Evidence for the pathway: by sequence model
